OR3A4P (olfactory receptor, family 3, subfamily A, member 4)
Signalling relations curated in SPIKE. Organism: Homo sapiens.

Member of: Olfactory receptors-F3 (family)